OpgG (opgG, PA5078); also called mdoG

Organism: Pseudomonas aeruginosa PAO1
Location: Periplasmic
General function: carbohydrate biosynthetic process, carbohydrate metabolic process, osmoregulated periplasmic glucan biosynthetic process, single-species biofilm formation
Specific function: catalytic activity, carbohydrate binding